Pathway figure: Illustration of lipoprotein alterations in chemotherapy recipients after 6 months
Paper: Metabolite and lipoprotein responses and prediction of weight gain during breast cancer treatment. Torfinn S. Madssen, et al. Br J Cancer. 2018 Oct 30;119(9):1144-1154. PMC6220113, F4
Automatic matches of the figure's words to Homo sapiens gene names (unchecked): LPL, TG, APOA1

Caption: Illustration of lipoprotein alterations in chemotherapy recipients after 6 months. Lipoprotein metabolism subsequent to lipid absorption into the body consists of two interacting pathways. The endogenous pathway supplies lipids to tissues through VLDL, which is hydrolyzed sequentially into IDL and LDL by lipoprotein lipase (LPL), providing fatty acids (FA) to tissues. The reverse cholesterol transport pathway transports cholesterol back to the liver and to other lipoproteins by HDL. In chemotherapy recipients, VLDL, IDL and small LDL particles are increased, while HDL particles are decreased after 6 months. There is also triglyceride (TG) enrichment of LDL and HDL. The directions and number of arrowheads indicate the direction and magnitude of the change for each lipoprotein subclass. Figure by Ellen Tenstad/Science Shaped
